L-phenylalanine degradation in Xanthomonas oryzae pv. oryzae (strain KACC10331 / KXO85)

Class: Amino-acid degradation

Sub-pathway: acetoacetate and fumarate from L-phenylalanine
Step 4 of 6: Homogentisate 1,2-dioxygenase, gene hmgA (XOO4070), UniProt Q5GVE9, EC 1.13.11.5
  homogentisate + O2 = 4-maleylacetoacetate + H(+) [RHEA:15449]
  Cofactors: Fe cation
  Function: Involved in the catabolism of homogentisate (2,5-dihydroxyphenylacetate or 2,5-OH-PhAc), a central intermediate in the degradation of phenylalanine and tyrosine. Catalyzes the oxidative ring cleavage of the aromatic ring of homogentisate to yield maleylacetoacetate.
  Evidence for the pathway: by sequence model
